D19Bwg1357e: innate immunity interactions
Curated in InnateDB. Organism: Mus musculus.

- Eed physically associates with D19Bwg1357e (Kiaa0020) (physical association). coimmunoprecipitation, stem cell, embryo, PMID 24457600